aminopropanol phosphate biosynthesis II

Source: MetaCyc pathway diagram

Processes:
1. NAD+ + thr => NADH + H+ + L-2-amino-3-oxobutanoate
   catalysed by: YiaY; Tdh (needs or is activated by Cd2+, Mn2+, Zn2+, Fe2+) (inhibited by 2-mercaptoethanol, Ag2+, diacetyl, Ni2+, 2,3-pentane-dione, Be2+, phenylglyoxal, Cu2+, cyclohexane-1,2-dione, Hg2+, p-mercuribenzoate, 5,5'-dithio-bis-2-nitrobenzoate)
2. H+ + L-2-amino-3-oxobutanoate => CO2 + aminoacetone
3. aminoacetone + NADH + H+ => (R)-1-aminopropan-2-ol + NAD+
4. ATP + (R)-1-aminopropan-2-ol => ADP + H+ + (R)-1-amino-2-propanol O-2-phosphate

Identifier: PWY-7378
